Pathway: glycine biosynthesis
Organism: Shewanella baltica (strain OS195)

Class: Amino-acid biosynthesis

Sub-pathway: glycine from L-serine
Step 1 of 1: Serine hydroxymethyltransferase, gene glyA (Sbal195_3305), UniProt A9KYJ6, EC 2.1.2.1
  (6R)-5,10-methylene-5,6,7,8-tetrahydrofolate + glycine + H2O = (6S)-5,6,7,8-tetrahydrofolate + L-serine [RHEA:15481]
  Cofactors: pyridoxal 5'-phosphate
  Location: Cytoplasm
  Evidence for the pathway: by sequence model
